Ligand: Pdx1
Organism: Mus musculus
Protein name: Pancreas/duodenum homeobox protein 1

Receptors in cell-cell communication lists:
Slc2a2 (Solute carrier family 2, facilitated glucose transporter member 2): listed by Cain 2020, LIANA mouse consensus, OmniPath ligrecextra; PMID 32196115, 8923459